CISH
Organism: Homo sapiens
Identifier: Q9NSE2
Protein name: Cytokine-inducible SH2-containing protein

Regulation collected from pathway and interaction resources:
EGFR (Epidermal growth factor receptor) acts on CISH [DOMINO, HINT, IntAct, Lit-BM-17, PhosphoPoint, SPIKE; PMID 16273093, 24658140, 25402006, 31980649]
PRKCQ (Protein kinase C theta type) acts on CISH [HPRD, NetPath, PhosphoPoint, SPIKE, Wang; PMID 12618484, 10727460]
ERBB2 (Receptor tyrosine-protein kinase erbB-2) acts on CISH [DOMINO, PhosphoPoint, SPIKE; PMID 16273093]
KIT (Mast/stem cell growth factor receptor Kit) acts on CISH [Cui2007, HPRD, PhosphoPoint, Wang; PMID 14707129]
PRKCA (Protein kinase C alpha type) acts on CISH [HPRD, PhosphoPoint; PMID 12618484]
PRKCB (Protein kinase C beta type) acts on CISH [HPRD, PhosphoPoint; PMID 12618484]
Signalling regulators without a cited paper, each activates CISH: GH1, IL6 [Wang]
STAT5A (Signal transducer and activator of transcription 5A) induces transcription of CISH [ExTRI, GEREDB, HOCOMOCO, KEGG, SIGNOR, TFactS, DoRothEA confidence C; PMID 11696536, 11713228, 15769897, 15778369, 16125365, 17001312, 19036881, 9129017]
STAT5B (Signal transducer and activator of transcription 5B) induces transcription of CISH [ExTRI, TFactS; PMID 11696536, 16125365]
STAT6 (Signal transducer and activator of transcription 6) induces transcription of CISH [ExTRI, KEGG, TRRUST, DoRothEA confidence A; PMID 18194215, 18342537]
STAT3 (Signal transducer and activator of transcription 3) induces transcription of CISH [ARACNe-GTEx, HOCOMOCO, JASPAR, KEGG, TRRUST, DoRothEA confidence A; PMID 14630083]
Transcription factors without a cited paper, each regulates transcription of CISH: STAT1 [ENCODE-proximal, JASPAR, KEGG, PAZAR, DoRothEA confidence A]; STAT4 [HOCOMOCO, JASPAR, KEGG, DoRothEA confidence C]
hsa-miR-150 targets the mRNA of CISH [miRTarBase; PMID 23723424, 34027272]
Binding partners, no direction known: CSF2RB [HPRD, NetPath, SPIKE, Wang; PMID 7796808]; IL2RB [HPRD, InnateDB, NetPath, SPIKE, Wang; PMID 10514520, 16189514]; SMAD2 [HPRD, SPIKE; PMID 15231748]

Intercellular roles and location: adhesion, cell adhesion, intracellular, plasma membrane
NetPath pathways: Interleukin-2 (IL-2); Interleukin-3 (IL-3); Leptin; Prolactin; T Cell Receptor (TCR)
SignaLink pathways: JAK/STAT; Nuclear hormone receptor